Taf8 (MGI:MGI:1926879)
Organism: Mus musculus
Type: Gene Ontology causal activity model

Annotated activities:
- Taf8 acts causally upstream of or within DNA-templated transcription open complex formation [sequence orthology: PMID 14580349]
- Taf8 acts causally upstream of or within inner cell mass cell proliferation (occurs in inner cell mass; acts on population of early embryonic cell (metazoa)) [mutant phenotype: PMID 11076765]
- Taf8 acts causally upstream of or within regulation of fat cell differentiation [sequence orthology: PMID 14580349]
- Taf8 has protein binding; input Irf8 [physical interaction: PMID 25331958]
Other statements:
- Taf8 (part of transcription factor TFIID complex) [sequence orthology: PMID 14580349]